SynGO synapse annotation of Chrnb2
GO-CAM causal activity model. Organism: Mus musculus.
Rationale: Literal: "At the cell surface, the immunoreaction product for the four nAChR subunits was found associated with the postsynaptic specializations of several synapses established on the soma and dendrites of the ganglionic neurons. Figures 2C (wild-type) and 2D (mdx) show two postsynaptic apparatus immunopositive for the alpha7 and beta2 subunits, respectively." Note: - With "the four nAChR subunits" the authors mean alpha3, alpha7, beta2 and beta4. - Images of immuno-EM data for alpha3 and beta4 is not included in the paper figures (data not shown). Experimental description: "Wild-type and mdx mice were anaesthetized with ether and killed by decapitation..."

Annotated activities:
1. activity of Chrnb2 [electron microscopy, immunodetection assay: PMID 12079404]
   occurs in: postsynaptic specialization membrane (part of cholinergic synapse (part of superior cervical ganglion)) [PMID 12079404]

Gene products: Chrnb2